SynGO synapse annotation of Atp6v1e1
GO-CAM causal activity model. Organism: Rattus norvegicus.
Rationale: This annotation is part of a systematic annotation of all synaptic vesicle V-ATPases. Rationale: The luminal V-ATPase is known to be present in the membrane of synaptic vesicles where it drives the import of neurotransmitter molecules via a range of antiporter protein complexes (PMID:28383767). The mammalian V-ATPases consists of a peripheral V1 domain and an integral V0 domain (PMID: 16524922). Two-step differential centrifugation and a high-affinity effector protein SidK was used to purify mammalian V-ATPase subunit homologs from synaptic vesicles of rat brain. SDS-PAGE was used to isolate V-ATPase subunits (Fig1B and S1A) and was subjected to mass spectrometry for subunit identification (Fig1C and S1B). Cryogenic Electron Microscopy was used to yield 3D atomic maps of the V-ATPase V1 (Fig 1D, 2A, S5 and S7) and V0 subunits (Fig3A) and demonstrates that ATP6V1E1 is part of the V1 domain of mammalian V-ATPase. - Based on the constructed 3D cryogenic electron microscopic model , the "extrinsic component of ... membrane" term was chosen.. Experimental description: Membranes enriched for synaptic vesicles were collected from adult Norwegian rat brains. SidK1-278-3xFLAG solution applied to agarose beads and centrifuged. The flow through was then subjected to SDS-PAGE, mass spectropmetry and cryoEM.
Gene products: Atp6v1e1

Annotated activities:
1. activity of Atp6v1e1 [cell fractionation, electron microscopy, mass spectrometry, qualitative western immunoblotting: PMID 32165585]
   occurs in: extrinsic component of synaptic vesicle membrane [PMID 32165585]